MNXR173185: dATP:D-mannose 6-phosphotransferase

Reaction: alpha-D-mannopyranose (MNXM1364106) + dATP (MNXM286) = alpha-D-mannose 6-phosphate (MNXM1364108) + H(+) (MNXM1) + dADP (MNXM735047)
Mass and charge balanced.
Compounds:
- alpha-D-mannopyranose (MNXM1364106; chebi:28729), C6H12O6, charge 0, SMILES OC[C@H]1O[C@H](O)[C@@H](O)[C@@H](O)[C@@H]1O
- dATP (MNXM286; chebi:61404), C10H12N5O12P3, charge -4, SMILES NC1=NC=NC2=C1N=CN2[C@H]1C[C@H](O)[C@@H](COP(=O)([O-])OP(=O)([O-])OP(=O)([O-])[O-])O1
- alpha-D-mannose 6-phosphate (MNXM1364108; chebi:60332), C6H11O9P, charge -2, SMILES O=P([O-])([O-])OC[C@H]1O[C@H](O)[C@@H](O)[C@@H](O)[C@@H]1O
- H(+) (MNXM1; mnx:PROTON), H, charge 1, SMILES [H+]
- dADP (MNXM735047; chebi:57667), C10H12N5O9P2, charge -3, SMILES NC1=NC=NC2=C1N=CN2[C@H]1C[C@H](O)[C@@H](COP(=O)([O-])OP(=O)([O-])[O-])O1
EC numbers: 2.7.1.1 (hexokinase)

The same reaction in each source database:
- ModelSEED rxn15180 (dATP:D-mannose 6-phosphotransferase; R01330): dATP + alpha-D-Mannose = H+ + dADP + D-mannose-6-phosphate
